Regulon: gadE regulon
Organism: Escherichia coli str. K-12 substr. MG1655
Source: Abasy Atlas
Regulator gene: b3512, DNA-binding transcriptional activator GadE

Activated targets (34):
- hdeA (b3510), acid-resistance protein, possible chaperone: strong evidence
- fabZ (b0180), FabZ: strong evidence
- purA (b4177), PurA: strong evidence
- cyoA (b0432), cytochrome bo terminal oxidase subunit II: strong evidence
- cyoC (b0430), cytochrome bo terminal oxidase subunit III: strong evidence
- cyoB (b0431), cytochrome bo terminal oxidase subunit I: strong evidence
- cyoE (b0428), heme O synthase: strong evidence
- cyoD (b0429), cytochrome bo terminal oxidase subunit IV: strong evidence
- skp (b0178), periplasmic chaperone: strong evidence
- yjbR (b4057), conserved protein: weak evidence
- yjbQ (b4056), conserved protein: weak evidence
- rcsA (b1951), positive DNA-binding transcriptional regulator of capsular polysaccharide synthesis, activates its own expression: strong evidence
- fliX, ncRNA: strong evidence
- gadE (b3512), GadE DNA-binding transcriptional activator: strong evidence
- gadF, ncRNA: strong evidence
- gadB (b1493), glutamate decarboxylase B subunit: strong evidence
- gadC (b1492), glutamic acid:4-aminobutyrate antiporter: strong evidence
- lrp (b0889), Lrp transcriptional dual regulator: strong evidence
- hdeD (b3511), acid-resistance membrane protein: strong evidence
- gadX (b3516), GadX DNA-binding transcriptional dual regulator: strong evidence
- hdeB (b3509), acid stress chaperone: strong evidence
- mdtE (b3513), MdtEF-TolC multidrug efflux transport system - membrane fusion protein: strong evidence
- GadE-RcsB: strong evidence
- gadW (b3515), GadW DNA-binding transcriptional dual regulator: strong evidence
- fliC (b1923), flagellar biosynthesis; flagellin, filament structural protein: strong evidence
- yhiD (b3508), predicted Mg(2+) transport ATPase: strong evidence
- lpxA (b0181), LpxA: strong evidence
- lpxD (b0179), UDP-3-O-(3-hydroxymyristoyl)glucosamine N-acyltransferase: strong evidence
- gltF (b3214), periplasmic protein: strong evidence
- gnd (b2029), Gnd: strong evidence
- yhiM (b3491), inner membrane protein with a role in acid resistance: weak evidence
- gltB (b3212), glutamate synthase, large subunit: strong evidence
- gltD (b3213), glutamate synthase, small subunit: strong evidence
- mdtF (b3514), MdtEF-TolC multidrug efflux transport system - permease subunit: strong evidence
